# G protein-coupled receptor kinase interactor 2
KEGG ortholog K12487
Symbol: GIT2

Pathways:
  Endocytosis (map04144)
  Yersinia infection (map05135)

Functional classification:
  KEGG Orthology (KO) > Brite Hierarchies > Protein families: genetic information processing > Membrane trafficking
  Membrane trafficking > Endocytosis > Arf GTPases and associated proteins > Arf associated proteins
  Membrane trafficking > Endosome - Golgi transport > Arf GTPases and associated proteins > Arf GTPase associated proteins

Genes in model organisms:
  Homo sapiens (human): GIT2
  Mus musculus (house mouse): Git2
  Drosophila melanogaster (fruit fly): Git
  Caenorhabditis elegans (nematode): git-1
  Rattus norvegicus (rat): Git2
  Danio rerio (zebrafish): git2b, git2a

References:
  Tanabe K et al. Involvement of a novel ADP-ribosylation factor GTPase-activating protein, SMAP, in membrane trafficking: implications in cancer cell biology. Cancer Sci 97:801-6 (2006) doi:10.1111/j.1349-7006.2006.00251.x
